Pathway figure: Related miRNAs and target genes/pathways that regulate autophagy
Paper: Exploring the bi‐directional relationship between autophagy and Alzheimer’s disease. Huang Kuang, et al. CNS Neurosci Ther. 2020 Feb;26(2):155-166. PMC6978262, Figure 2
Possible Homo sapiens genes, matched automatically to the figure's text: BACE1, ATG12, ATG5, ATG9A, ATG7, ATG10, MIR34A, MTOR, SIRT1, MIR96

Caption: The related miRNAs and target genes/pathways that regulate autophagy. The miRNAs expression altered in AD patients and animal models. MiR‐124 inhibited abnormal autophagy via BACE1‐regulated autophagy pathway ameliorating AD pathology; miR‐214‐3p and miR‐299‐5p ameliorated cognitive deficit by negatively and respectively targeting the expression of Atg12 and Atg5 in AD mice; miR132/212 also associated with autophagy dysfunction by targeting the expression of Atg9a and Atg5‐12; miR‐34a regulated autophagy through SIRT1/mTOR pathway. The autophagy also be regulated by miR‐101a via the MAPK pathway. Finally, miR‐96 could regulate autophagy through the mTOR pathway to mediate the role of chronic cerebral hypoperfusion in the pathogenesis of AD
